SynGO synapse annotation of Asap1
GO-CAM causal activity model. Organism: Mus musculus.
Rationale: Figure 10: "ASAP1, an Arf4 GAP, inhibits dendritic spine formation, and both Arf4-WT and Arf4-Q71L partially rescue this inhibition." 20/01/2021 Dnyanada: ASAP1 is a regulator of the actin cytoskeleton (PMID: 10725410). Overexpression of ASAP1-Flag shows a significant decrease in total spine density which is rescued by overexpression of Arf4 indicating that Arf4 and ASAP1 might interact to influence spine cytoskeletal dynamics.. Experimental description: - "Mixed hippocampal and cortical neuron cultures were prepared from E18-19 mice..." - Species of Flag-tagged ASAP1 is not stated: "Flag-tagged murine ASAP1 cDNA, a gift from Paul Randazzo (National Cancer Institute, Bethesda, MD), was expressed in the pCR2.1 vector [39]..." Authors were contacted (dd 22/2/2018 Pim, [e-mail address], [e-mail address])
Gene products: Asap1

Annotated activities:
1. activity of Asap1 [PMID 23050017]
   part of: regulation of postsynapse organization (occurs in glutamatergic synapse (part of hippocampal formation)) [PMID 23050017]